Cdk2ap1 (MGI:MGI:1202069)
GO-CAM causal activity model. Organism: Mus musculus.

Annotated activities:
- Cdk2ap1 acts causally upstream of or within face morphogenesis [mutant phenotype: PMID 19229340]
- Cdk2ap1 acts causally upstream of or within in utero embryonic development [mutant phenotype: PMID 19229340]